A KEGG ortholog group

[Functional classification]
- KEGG Orthology (KO) > Brite Hierarchies > Protein families: metabolism > Protein kinases
- KEGG Orthology (KO) > Brite Hierarchies > Protein families: signaling and cellular processes > Two-component system
- Enzymes > 2. Transferases > 2.7  Transferring phosphorus-containing groups > 2.7.13  Protein-histidine kinases > 2.7.13.3  histidine kinase
- Protein kinases > Histidine kinases > Other
- Two-component system > Other families > PdtaS-PdtaR

This ortholog is two-component system, sensor histidine kinase PdtaS.
KEGG ortholog K00936
Symbol: pdtaS
EC: 2.7.13.3

[Genes in model organisms]
- Mycobacterium tuberculosis H37Rv: Rv3220c

[Cross-references]
- COG: COG3920
- GO: 0000155

[References]
- Morth JP et al. A novel two-component system found in Mycobacterium tuberculosis. FEBS Lett 579:4145-8 (2005) doi:10.1016/j.febslet.2005.06.043
